A drug

[Properties]
  Formula: C15H21N3O
  Exact mass: 259.1685
  Mol weight: 259.35

[Efficacy]
  Dementia therapeutic agent, Antineuroinflammation

[Targets]
  FLNA

Name of this drug: Simufilam (USAN)
KEGG drug D12003

[Classification]
  Target-based classification of drugs > Not elsewhere classified > Cellular process > Cytoskeleton > FLNA

[Comment]
  Treatment of Alzheimer's disease, neuroinflammation, cancer
  Chemical structure group: DG03149

[Cross-references]
  CAS: 1224591-33-6
  PubChem: 497620416
